Organism: Homo sapiens

Regulation collected from pathway and interaction resources:
1. DKK1 (Dickkopf-related protein 1) inhibits [this gene product] [ACSN, CellChatDB-cofactors, KEGG; PMID 11448771, 17804805, 22807036]
2. Signalling regulators without a cited paper, each inhibits [this gene product]: APCDD1, KCNN1, WDPCP [KEGG]; CER1, WIF1 [CellChatDB-cofactors, CellPhoneDB, KEGG, Wang]; DKK2, DKK4, DRAXIN, IGFBP4, SERPINF1, SOST, SOSTDC1 [CellChatDB-cofactors]; FRZB [CellChatDB-cofactors, CellPhoneDB, KEGG]; NOTUM [CellChatDB-cofactors, KEGG]; SFRP1, SFRP2, SFRP4, SFRP5 [CellChatDB-cofactors, CellPhoneDB, Wang]
3. Signalling regulators without a cited paper, each activates [this gene product]: GLI1, GLI2, GLI3 [Wang]; GPC3 [KEGG]; PORCN [CellChatDB-cofactors, KEGG, Wang]; RSPO1, RSPO2, RSPO3, RSPO4 [CellChatDB-cofactors]
4. hsa-miR-941 targets the mRNA of [this gene product] [miRTarBase; PMID 32560314]
5. Binding partners, no direction known: GLI1 [KEGG]

Intercellular roles and location: ecm, extracellular, intracellular, ligand, secreted, transmembrane
SignaLink pathways: WNT

Target: WNT16
Identifier: Q9UBV4
Protein name: Protein Wnt-16